DISP3 (Homo sapiens): relations recorded in Comparative Toxicogenomics Database
Pathway Commons computed the links between genes from records about chemicals. Many just mean that two genes share a chemical or a treatment in the cited papers.

DISP3 is affected by CGP 52608 [PMID 28238834]; Licochalcone B [PMID 33647349]; N(alpha)-methyl-L-tryptophan [PMID 31054353]; aflatoxin B1 [PMID 27153756]; aristolochic acid A [PMID 33212167]; benzo[a]pyrene [PMID 27901495, 30157460]; benzo[e]pyrene [PMID 30157460]; bisphenol A [PMID 31601247, 31715268]; cytarabine [PMID 21198554]; fulvestrant [PMID 31601247]; iron dichloride [PMID 35984750]; methapyrilene [PMID 30157460]; urethane [PMID 28818685]; valproic acid [PMID 25979313, 29154799].
DISP3 is in a complex with RORA.